Organism: Escherichia coli (strain SMS-3-5 / SECEC)

Sub-pathway: ADP-L-glycero-beta-D-manno-heptose from D-glycero-beta-D-manno-heptose 7-phosphate
Step 1 of 4: Bifunctional protein HldE, gene hldE (EcSMS35_3344), UniProt B1LF43, EC 2.7.1.167, 2.7.7.70
  D-glycero-beta-D-manno-heptose 7-phosphate + ATP = D-glycero-beta-D-manno-heptose 1,7-bisphosphate + ADP + H(+) [RHEA:27473]
  D-glycero-beta-D-manno-heptose 1-phosphate + ATP + H(+) = ADP-D-glycero-beta-D-manno-heptose + diphosphate [RHEA:27465]
  Evidence for the pathway: by sequence model
Step 3 of 4: Bifunctional protein HldE, gene hldE (EcSMS35_3344), UniProt B1LF43, EC 2.7.1.167, 2.7.7.70
  D-glycero-beta-D-manno-heptose 7-phosphate + ATP = D-glycero-beta-D-manno-heptose 1,7-bisphosphate + ADP + H(+) [RHEA:27473]
  D-glycero-beta-D-manno-heptose 1-phosphate + ATP + H(+) = ADP-D-glycero-beta-D-manno-heptose + diphosphate [RHEA:27465]
  Function: Catalyzes the phosphorylation of D-glycero-D-manno-heptose 7-phosphate at the C-1 position to selectively form D-glycero-beta-D-manno-heptose-1,7-bisphosphate.
  Function: Catalyzes the ADP transfer from ATP to D-glycero-beta-D-manno-heptose 1-phosphate, yielding ADP-D-glycero-beta-D-manno-heptose.
  Evidence for the pathway: by sequence model
Step 4 of 4: ADP-L-glycero-D-manno-heptose-6-epimerase, gene hldD (EcSMS35_3956), UniProt B1LK58, EC 5.1.3.20
  ADP-D-glycero-beta-D-manno-heptose = ADP-L-glycero-beta-D-manno-heptose [RHEA:17577]
  Cofactors: NADP(+)
  Evidence for the pathway: by sequence model

Pathway: ADP-L-glycero-beta-D-manno-heptose biosynthesis (nucleotide-sugar biosynthesis) in Escherichia coli (strain SMS-3-5 / SECEC).
